FREM2: pathway-derived functional interactions
Reactome functional interaction network. Organism: Homo sapiens.

- FREM2 is acted on by [expression control] TFAP2A.